Organism: Aliivibrio salmonicida (strain LFI1238) (Vibrio salmonicida (strain LFI1238))

Sub-pathway: NAD(+) from deamido-NAD(+) (ammonia route)
Step 1 of 1: NH(3)-dependent NAD(+) synthetase, gene nadE (VSAL_II0607), UniProt B6ERM8, EC 6.3.1.5
  deamido-NAD(+) + NH4(+) + ATP = AMP + diphosphate + NAD(+) + H(+) [RHEA:21188]
  Evidence for the pathway: by sequence model

Pathway: NAD(+) biosynthesis (cofactor biosynthesis) in Aliivibrio salmonicida (strain LFI1238) (Vibrio salmonicida (strain LFI1238)).
